S100A9
Organism: Homo sapiens

Complexes listed under this subunit:
1. iNOS-S100A8/A9 complex: S100A8, S100A9, NOS2 [CORUM, ComplexPortal; PMID 14755292, 25417112]
2. S100A9 complex: S100A9 x2 [ComplexPortal, PDB; PMID 15642721, 22489132, 14755292, 23123827; PDB:1irj, PDB:7ui5, PDB:1IRJ, PDB:5i8n]
3. Calprotectin complex: S100A8 x6, S100A9 x6 [CORUM, ComplexPortal, PDB, SIGNOR; PMID 17050004, 17553524, 25597447, 14755292, 29890074; PDB:5w1f, PDB:1XK4, PDB:8sjc, PDB:1xk4, PDB:6ds2, PDB:7quv, PDB:4ggf, PDB:4xjk]